The ping-pong amplification pathway of piRNA biogenesis in Drosophila
Regulating gene expression in animals through RNA endonucleolytic cleavage. Karen Gu, et al. Heliyon. 2018 Nov;4(11):e00908. PMC6223193, F3

The ping-pong amplification pathway of piRNA biogenesis in Drosophila. In the primary pathway, primary piRNA/Piwi complexes translocate to the nucleus where they induce heterochromatin formation of target loci. In the ping-pong cycle, primary piRNAs in complex with Aub triggers amplification. Antisense piRNAs guide Aub to sense transposon transcripts to induce cleavage. Cleaved sense transcripts are then loaded onto Ago3 and trimmed by 3′-5′ exonuclease to generate secondary sense piRNAs. These in turn guide Ago3 to antisense piRNA precursor transcripts to generate more antisense piRNAs. In this way, the ping-pong cycle incorporates secondary piRNA biogenesis and posttranscriptional transcript silencing by endonucleolytic cleavage.

Possible Drosophila melanogaster genes, matched automatically to the figure's text: aub, piwi, AGO3
